NPY-(2-36) (pig)
Type: peptide

Targets:
1. Y1 receptor [Npy1r] (agonist, full agonist; pIC50 6.3; rat; PMID 10694200)
2. Y2 receptor [NPY2R] (agonist, full agonist; pKi 8.6-9.3; human; PMID 8632753, 7592910)
3. Y4 receptor [NPY4R] (agonist, full agonist; pKi 7.4; human; PMID 7493937)